MNXR200672: reaction in the MetaNetX namespace

Reaction: acetyl-CoA + an N-terminal L-glutamyl-L-glutamy-L-glutamy-[actin] = an N-terminal N-acetyl-L-glutamyl-L-glutamyl-L-glutamyl-[actin] + CoA
Not balanced or not checked.
EC numbers: 2.3.1

The same reaction in each source database:
- MetaCyc RXN66-677: acetyl-CoA + an N-terminal L-glutamyl-L-glutamy-L-glutamy-[actin] => an N-terminal N-acetyl-L-glutamyl-L-glutamyl-L-glutamyl-[actin] + coenzyme A + H+
